Possible Homo sapiens genes, matched automatically to the figure's text: TLR4, TRAF6, GSK3B, MACF1

Caption: A pathway network summarized by consolidating several AD-related pathways that we have identified
Paper: Identifying Alzheimer’s disease-related pathways based on whole-genome sequencing data. Yongheng Wang, et al. Comput Struct Biotechnol J. 2025;27(NA). PMC12495422, F5
Pathway figure: Identifying Alzheimer’s disease-related pathways based on whole-genome sequencing data
